Reaction: diphosphate + an L-tyrosyl-[tRNATyr] + AMP = ATP + TYR-tRNAs + L-tyrosine
Not balanced or not checked.
Compounds:
- diphosphate (MNXM11; chebi:33019), HO7P2, charge -3, SMILES [H]OP(=O)([O-])OP(=O)([O-])[O-]
- an L-tyrosyl-[tRNATyr] (MNXM16655; metacycM:Charged-TYR-tRNAs), C37H44N12O23P3*, charge -2, SMILES [*]OP(=O)([O-])OC[C@H]1O[C@@H](N2C=CC(N)=NC2=O)[C@H](O)[C@@H]1OP(=O)([O-])OC[C@H]1O[C@@H](N2C=CC(N)=NC2=O)[C@H](O)[C@@H]1OP(=O)([O-])OC[C@H]1O[C@@H](N2C=NC3=C(N)N=CN=C32)[C@H](OC(=O)[C@@H]([NH3+])CC2=CC=C(O)C=C2)[C@@H]1O
- AMP (MNXM728294; chebi:456215), C10H12N5O7P, charge -2, SMILES NC1=NC=NC2=C1N=CN2[C@@H]1O[C@H](COP(=O)([O-])[O-])[C@@H](O)[C@H]1O
- ATP (MNXM3; chebi:30616), C10H12N5O13P3, charge -4, SMILES NC1=NC=NC2=C1N=CN2[C@@H]1O[C@H](COP(=O)([O-])OP(=O)([O-])OP(=O)([O-])[O-])[C@@H](O)[C@H]1O
- TYR-tRNAs (MNXM722333; seedM:cpd28243), C28H34N11O21P3*, charge -3, SMILES [*]OP(=O)([O-])OC[C@H]1O[C@@H](N2C=CC(N)=NC2=O)[C@H](O)[C@@H]1OP(=O)([O-])OC[C@H]1O[C@@H](N2C=CC(N)=NC2=O)[C@H](O)[C@@H]1OP(=O)([O-])OC[C@H]1O[C@@H](N2C=NC3=C(N)N=CN=C32)[C@H](O)[C@@H]1O
- L-tyrosine (MNXM76; chebi:58315), C9H11NO3, charge 0, SMILES [NH3+][C@@H](CC1=CC=C(O)C=C1)C(=O)[O-]

The same reaction in each source database:
- ModelSEED: ATP + L-Tyrosine + TYR-tRNAs = PPi + AMP + H+ + Charged-TYR-tRNAs

Names: tyrosine-tRNA ligase; L-tyrosine:tRNATyr ligase (AMP-forming); TYROSINE--TRNA-LIGASE-RXN.c; Tyrosine translase; Tyrosyl-tRNA synthetase; TYROSINE--TRNA-LIGASE-RXN.d; tyrosine--tRNA ligase
EC numbers: 6.1.1.1 (tyrosine--tRNA ligase)
Source identifiers: ModelSEED rxn27399, ModelSEED rxn38819
MetaNetX MNXR178037
